A KEGG ortholog group

Functional classification:
KEGG Orthology (KO) > Brite Hierarchies > Protein families: metabolism > Lipopolysaccharide biosynthesis proteins
Enzymes > 2. Transferases > 2.4  Glycosyltransferases > 2.4.1  Hexosyltransferases > 2.4.1.377  dTDP-Rha:alpha-D-Gal-diphosphoundecaprenol alpha-1,3-rhamnosyltransferase
Lipopolysaccharide biosynthesis proteins > O-antigen repeat unit

The ortholog described above: O-antigen biosynthesis alpha-1,3-rhamnosyltransferase
KEGG ortholog K12992
Symbol: rfbN, wbaN
EC: 2.4.1.377

Cross-references:
COG: COG1216
CAZy: GT2

References:
Jiang XM et al. Structure and sequence of the rfb (O antigen) gene cluster of Salmonella serovar typhimurium (strain LT2). Mol Microbiol 5:695-713 (1991) PMID:1710759
